Curated chemical-gene interactions, Comparative Toxicogenomics Database
Organism: Bos taurus

The compound results in increased phosphorylation of protein:
- NOS3 (PMID 17619801)

Interactions in context:
- Dithiothreitol inhibits the reaction [the compound results in increased phosphorylation of NOS3 protein] (PMID 17619801)

Compound: monomethylarsonous acid (MeSH C406082)
